Left side:
- K(+) [potassium(1+)] (inside): CHEBI:29103; formula K, charge 1; SMILES [K+]
- chloride (inside): CHEBI:17996; formula Cl, charge -1; SMILES [Cl-]
Right side:
- K(+) [potassium(1+)] (outside): CHEBI:29103; formula K, charge 1; SMILES [K+]
- chloride (outside): CHEBI:17996; formula Cl, charge -1; SMILES [Cl-]
Reaction SMILES (left to right): [K+].[Cl-]>>[K+].[Cl-]
Status: approved, transport across a membrane, chemically balanced.

Enzymes curated in Swiss-Prot (13 proteins, 4 organisms):
- Homo sapiens (Human): SLC12A5, Solute carrier family 12 member 5 (Q9H2X9; experimental; PMID:12106695); SLC12A6, Solute carrier family 12 member 6 (Q9UHW9; experimental; PMID:10600773, PMID:11551954, PMID:16048901); SLC12A4, Solute carrier family 12 member 4 (Q9UP95; experimental; PMID:10913127, PMID:34031912); SLC12A7, Solute carrier family 12 member 7 (Q9Y666; experimental; PMID:10913127)
- Mus musculus (Mouse): Slc12a5, Solute carrier family 12 member 5 (Q91V14; by similarity); Slc12a6, Solute carrier family 12 member 6 (Q924N4; experimental; PMID:10347194, PMID:31649201); Slc12a4, Solute carrier family 12 member 4 (Q9JIS8; experimental; PMID:11551954); Slc12a7, Solute carrier family 12 member 7 (Q9WVL3; experimental; PMID:11551954, PMID:12106695)
- Oryctolagus cuniculus (Rabbit): SLC12A4, Solute carrier family 12 member 4 (Q28677; experimental; PMID:8663127); SLC12A7, Solute carrier family 12 member 7 (Q7YRU6; by similarity)
- Rattus norvegicus (Rat): Slc12a7, Solute carrier family 12 member 7 (Q5RK27; by similarity); Slc12a4, Solute carrier family 12 member 4 (Q63632; experimental; PMID:10347194); Slc12a5, Solute carrier family 12 member 5 (Q63633; experimental; PMID:11551954)

Literature: PMID:12106695, PMID:10913127

These participants make up RHEA:72427: K(+)(in) + chloride(in) = K(+)(out) + chloride(out)
Gene Ontology function: GO:0015379 potassium:chloride symporter activity
Cross-references: Reactome R-HSA-426155.3
